Pathway figure: Guidance from above: common cues direct distinct signaling outcomes in vascular and neural patterning
Paper: PMC3654375
Candidate Homo sapiens genes, from OCR of the figure and alias matching: FYN, CDK5, RAC1, RHOA
